TRAPPC9 (trafficking protein particle complex 9)
Signalling relations curated in SPIKE. Organism: Homo sapiens.

Interacts with: TRAPPC3 [PMID 18930054]; BEGAIN (Y2H) [PMID 16189514]